Participants:
- a 1,2-diacyl-sn-glycero-3-phosphoethanolamine [1,2-diacyl-sn-glycero-3-phosphoethanolamine zwitterion] (outside): CHEBI:64612; formula C7H12NO8PR2, charge 0; SMILES [1*]C(=O)OC[C@H](COP(=O)([O-])OCC[NH3+])OC([2*])=O
- ATP [ATP(4−)]: CHEBI:30616; formula C10H12N5O13P3, charge -4; SMILES Nc1ncnc2c1ncn2[C@@H]1O[C@H](COP(=O)([O-])OP(=O)([O-])OP(=O)([O-])[O-])[C@@H](O)[C@H]1O
- H2O [water]: CHEBI:15377; formula H2O, charge 0; SMILES O
- a 1,2-diacyl-sn-glycero-3-phosphoethanolamine [1,2-diacyl-sn-glycero-3-phosphoethanolamine zwitterion] (inside): CHEBI:64612; formula C7H12NO8PR2, charge 0; SMILES [1*]C(=O)OC[C@H](COP(=O)([O-])OCC[NH3+])OC([2*])=O
- ADP [ADP(3−)]: CHEBI:456216; formula C10H12N5O10P2, charge -3; SMILES Nc1ncnc2c1ncn2[C@@H]1O[C@H](COP(=O)([O-])OP(=O)([O-])[O-])[C@@H](O)[C@H]1O
- phosphate [hydrogenphosphate]: CHEBI:43474; formula HO4P, charge -2; SMILES O=P([O-])([O-])O
- H(+) [hydron]: CHEBI:15378; formula H, charge 1; SMILES [H+]
Reaction SMILES (left to right): [1*]C(=O)OC[C@H](COP(=O)([O-])OCC[NH3+])OC([2*])=O.NC1=NC=NC2=C1N=CN2[C@@H]1O[C@H](COP(=O)([O-])OP(=O)([O-])OP(=O)([O-])[O-])[C@@H](O)[C@H]1O.[H]O[H]>>[1*]C(=O)OC[C@H](COP(=O)([O-])OCC[NH3+])OC([2*])=O.NC1=NC=NC2=C1N=CN2[C@@H]1O[C@H](COP(=O)([O-])OP(=O)([O-])[O-])[C@@H](O)[C@H]1O.O=P([O-])([O-])O.[H+]
Status: approved, transport across a membrane, chemically balanced.

Enzymes curated in Swiss-Prot (22 proteins, 8 organisms):
- Bos taurus (Bovine): ABCA4, Retinal-specific phospholipid-transporting ATPase ABCA4 (F1MWM0; physiological direction left-to-right; experimental; PMID:22735453)
- Homo sapiens (Human): ABCA4, Retinal-specific phospholipid-transporting ATPase ABCA4 (P78363; physiological direction left-to-right; experimental; PMID:22735453, PMID:24097981); ATP11A, Phospholipid-transporting ATPase IH (P98196; physiological direction left-to-right; experimental; PMID:25315773, PMID:25947375, PMID:26567335, PMID:30018401); ATP11C, Phospholipid-transporting ATPase IG (Q8NB49; physiological direction left-to-right; experimental; PMID:24904167, PMID:25315773, PMID:26567335, PMID:32493773); ATP11B, Phospholipid-transporting ATPase IF (Q9Y2G3; physiological direction left-to-right; experimental; PMID:30018401)
- Mus musculus (Mouse): Abca4, Retinal-specific phospholipid-transporting ATPase ABCA4 (O35600; physiological direction left-to-right; experimental; PMID:22735453); Atp11a, Phospholipid-transporting ATPase IH (P98197; physiological direction left-to-right; by similarity); Atp11b, Phospholipid-transporting ATPase IF (Q6DFW5; physiological direction left-to-right; by similarity); Atp11c, Phospholipid-transporting ATPase 11C (Q9QZW0; physiological direction left-to-right; experimental; PMID:24904167, PMID:26799398, PMID:30018401)
- Oryctolagus cuniculus (Rabbit): ATP11B, Phospholipid-transporting ATPase IF (Q9N0Z4; physiological direction left-to-right; by similarity)
- Saccharomyces cerevisiae (strain ATCC 204508 / S288c) (Baker's yeast): DNF1, Phospholipid-transporting ATPase DNF1 (P32660; physiological direction left-to-right; curator inference; PMID:12631737, PMID:22308393, PMID:22791719, PMID:23302692, PMID:31786280, PMID:33320091); DRS2, Phospholipid-transporting ATPase DRS2 (P39524; physiological direction left-to-right; curator inference; PMID:16452632); NEO1, Phospholipid-transporting ATPase NEO1 (P40527; physiological direction left-to-right; curator inference; PMID:34645814); DNF3, Probable phospholipid-transporting ATPase DNF3 (Q12674; physiological direction left-to-right; curator inference; PMID:16452632); DNF2, Phospholipid-transporting ATPase DNF2 (Q12675; physiological direction left-to-right; curator inference; PMID:12631737, PMID:16847258)
- Schizosaccharomyces pombe (strain 972 / ATCC 24843) (Fission yeast): SPAC4F10.16c, Phospholipid-transporting ATPase C4F10.16c (O36028; physiological direction left-to-right; by similarity); SPBC887.12, Phospholipid-transporting ATPase C887.12 (O94296; physiological direction left-to-right; by similarity); dnf2, Phospholipid-transporting ATPase dnf2 (Q09891; physiological direction left-to-right; by similarity); neo1, Phospholipid-transporting ATPase neo1 (Q10309; physiological direction left-to-right; by similarity); dnf1, Phospholipid-transporting ATPase dnf1 (Q9UT43; physiological direction left-to-right; by similarity)
- Thermochaetoides thermophila (strain DSM 1495 / CBS 144.50 / DAOM 24625 / IMI 039719) (Chaetomium thermophilum): DNF1, Phospholipid-transporting ATPase DNF1 (G0S196; physiological direction left-to-right; by similarity)
- Verticillium dahliae (strain VdLs.17 / ATCC MYA-4575 / FGSC 10137) (Verticillium wilt): DRS2, Phospholipid-transporting ATPase DRS2 (G2X7W6; physiological direction left-to-right; by similarity)

Literature: PMID:25315773, PMID:22735453

These participants make up RHEA:66132: a 1,2-diacyl-sn-glycero-3-phosphoethanolamine(out) + ATP + H2O = a 1,2-diacyl-sn-glycero-3-phosphoethanolamine(in) + ADP + phosphate + H(+)
